Enzyme: nicotinamide-nucleotide adenylyltransferase
EC 2.7.7.1
Class: Transferases > Transferring phosphorus-containing groups > Nucleotidyltransferases
Systematic name: ATP:nicotinamide-nucleotide adenylyltransferase
Also called: NAD+ pyrophosphorylase; adenosine triphosphate-nicotinamide mononucleotide transadenylase; ATP:NMN adenylyltransferase; diphosphopyridine nucleotide pyrophosphorylase; nicotinamide adenine dinucleotide pyrophosphorylase; nicotinamide mononucleotide adenylyltransferase; NMN adenylyltransferase

## Reaction
- ATP + nicotinamide ribonucleotide = diphosphate + NAD+

## Reactions in KEGG
- ATP + Nicotinate D-ribonucleotide <=> Diphosphate + Deamino-NAD+ (R03005)
- ATP + Nicotinamide D-ribonucleotide <=> Diphosphate + NAD+ (R00137)

## Substrates
- ATP; nicotinamide ribonucleotide

## Products
- diphosphate; NAD+

## Pathways
- Nicotinate and nicotinamide metabolism (map00760)
- Metabolic pathways (map01100)

## Comment
- Nicotinate nucleotide can also act as acceptor. See also EC 2.7.7.18 nicotinate-nucleotide adenylyltransferase.

## Orthologs
- nicotinamide-nucleotide adenylyltransferase (POF1, K19785): budding yeast POF1
- nicotinamide-nucleotide adenylyltransferase (nadM, K00952)
- nicotinamide mononucleotide adenylyltransferase (NMNAT, K06210): human NMNAT2, NMNAT3, NMNAT1; budding yeast NMA2, NMA1; Arabidopsis NMNAT
- bifunctional NMN adenylyltransferase/nudix hydrolase (nadM, K13522)
- HTH-type transcriptional regulator, transcriptional repressor of NAD biosynthesis genes (nadR, K06211): E. coli nadR

## History
- EC 2.7.7.1 created 1961

## References
- ATKINSON MR et al. Nicotinamide mononucleotide adenylyltransferase of pig-liver nuclei. The effects of nicotinamide mononucleotide concentration and pH on dinucleotide synthesis. Biochem J 80:318-23 (1961) PMID:13684981
- Dahmen W et al. The deamido-diphosphopyridine nucleotide and diphosphopyridine nucleotide pyrophosphorylases of Escherichia coli and yeast. Arch Biochem Biophys 120:440-50 (1967) PMID:4291828
- KORNBERG A and PRICER WE Jr. Enzymatic cleavage of diphosphopyridine nucleotide with radioactive pyrophosphate. J Biol Chem 191:535-41 (1951) PMID:14861199
